Organism: Zymomonas mobilis subsp. mobilis (strain ATCC 31821 / ZM4 / CP4)

Sub-pathway: protein N(6)-(lipoyl)lysine from octanoyl-[acyl-carrier-protein]
Step 1 of 2: Octanoyltransferase, gene lipB (ZMO1302), UniProt Q5NMY4, EC 2.3.1.181
  octanoyl-[ACP] + L-lysyl-[protein] = N(6)-octanoyl-L-lysyl-[protein] + holo-[ACP] + H(+) [RHEA:17665]
  Location: Cytoplasm
  Function: Catalyzes the transfer of endogenously produced octanoic acid from octanoyl-acyl-carrier-protein onto the lipoyl domains of lipoate-dependent enzymes. Lipoyl-ACP can also act as a substrate although octanoyl-ACP is likely to be the physiological substrate.
  Evidence for the pathway: by sequence model
Step 2 of 2: Lipoyl synthase, gene lipA (ZMO1132), UniProt Q9RNY7, EC 2.8.1.8
  [[Fe-S] cluster scaffold protein carrying a second [4Fe-4S](2+) cluster] + N(6)-octanoyl-L-lysyl-[protein] + 2 oxidized [2Fe-2S]-[ferredoxin] + 2 S-adenosyl-L-methionine + 4 H(+) = [[Fe-S] cluster scaffold protein] + N(6)-[(R)-dihydrolipoyl]-L-lysyl-[protein] + 4 Fe(3+) + 2 hydrogen sulfide + 2 5'-deoxyadenosine + 2 L-methionine + 2 reduced [2Fe-2S]-[ferredoxin] [RHEA:16585]
  Cofactors: [4Fe-4S] cluster
  Location: Cytoplasm
  Evidence for the pathway: by sequence model

Pathway: protein lipoylation via endogenous pathway (protein modification) in Zymomonas mobilis subsp. mobilis (strain ATCC 31821 / ZM4 / CP4).
